Illustration of p204 function in LPS/TLR4 signaling pathway
p204 Is Required for Canonical Lipopolysaccharide-induced TLR4 Signaling in Mice. Young-Su Yi, et al. EBioMedicine. 2018 Mar;29:78-91. PMC5925582, F7

Illustration of p204 function in LPS/TLR4 signaling pathway. p204 is recruited to TLR4 receptor complex following LPS stimulation. p204, known to form a homodimer through its C-terminal HIN-200 domain, induces the dimerization of TLR4 through the binding of its N-terminal Pyrin domain to TLR4, followed by the activation of downstream IRF-3 and NF-ĸB signaling pathways and the release of IFN-β and pro-inflammatory cytokines, respectively. “PYD”: Pyrin domain; “A” and “B”: p204 C-terminal HIN-A and HIN-B domain respectively.

Candidate Homo sapiens genes, from OCR of the figure and alias matching: CD14, TIRAP, IRAK1, IRAK4, TBK1, TANK, TRAF6, IRF3, MYD88
